Organism: Homo sapiens
Source: CORUM
Cell line: HEK293T cells
Purification: anti tag coimmunoprecipitation
Reference: PMID 11438668

Subunits (3):
- AXIN1 (axin 1): Axin-1
- SMAD3 (SMAD family member 3): Mothers against decapentaplegic homolog 3
- TGFBR1 (transforming growth factor beta receptor 1): TGF-beta receptor type-1

Complex: TGF-beta receptor I-Axin-SMAD3 complex
Phosphorylation of SMAD3 by TGF-betaRI is faciliated in the presence of Axin. In the absence of ligand stimulation, Axin was colocalized with Smad3 in the cytoplasm in vivo. Upon receptor activation, Smad3 was strongly phosphorylated by TGF-beta type I receptor (TGF-betaRI) in the presence of Axin, and dissociated from TGF-betaRI and Axin.
Functions: cytoplasm; transforming growth factor beta receptor signaling pathway
